Equation: 7-[(3S)-(3-amino-3-methoxycarbonyl)propyl]wyosine(37) in tRNA(Phe) + S-adenosyl-L-methionine + CO2 = wybutosine(37) in tRNA(Phe) + S-adenosyl-L-homocysteine + 2 H(+)
Left side:
- 7-[(3S)-(3-amino-3-methoxycarbonyl)propyl]wyosine(37) in tRNA(Phe): GENERIC:11844; reactive part 7-[(3S)-(3-amino-3-methoxycarbonyl)propyl]wyosine residue (CHEBI:74275, position 37)
- S-adenosyl-L-methionine [S-adenosyl-L-methionine zwitterion]: CHEBI:59789; formula C15H23N6O5S, charge 1; SMILES C[S+](CC[C@H]([NH3+])C(=O)[O-])C[C@H]1O[C@@H](n2cnc3c(N)ncnc32)[C@H](O)[C@@H]1O
- CO2 [carbon dioxide]: CHEBI:16526; formula CO2, charge 0; SMILES O=C=O
Right side:
- wybutosine(37) in tRNA(Phe): GENERIC:11847; reactive part wybutosine residue (CHEBI:73544, position 37)
- S-adenosyl-L-homocysteine [S-adenosyl-L-homocysteine zwitterion]: CHEBI:57856; formula C14H20N6O5S, charge 0; SMILES Nc1ncnc2c1ncn2[C@@H]1O[C@H](CSCC[C@H]([NH3+])C(=O)[O-])[C@@H](O)[C@H]1O
- 2 x H(+) [hydron]: CHEBI:15378; formula H, charge 1; SMILES [H+]
Reaction SMILES (left to right): *O[C@H]1[C@@H](O)[C@H](N2C=NC3=C2N(C)/C2=N/C(C)=C(/CC[C@H]([NH3+])C(=O)OC)N2C3=O)O[C@@H]1COP(*)(=O)[O-].C[S+](CC[C@H]([NH3+])C(=O)[O-])C[C@H]1O[C@@H](N2C=NC3=C2N=CN=C3N)[C@H](O)[C@@H]1O.O=C=O>>*O[C@H]1[C@@H](O)[C@H](N2C=NC3=C2N(C)/C2=N/C(C)=C(/CC[C@H](NC(=O)OC)C(=O)OC)N2C3=O)O[C@@H]1COP(*)(=O)[O-].NC1=NC=NC2=C1N=CN2[C@@H]1O[C@H](CSCC[C@H]([NH3+])C(=O)[O-])[C@@H](O)[C@H]1O.[H+].[H+]
Status: approved, chemically balanced.

Enzymes curated in Swiss-Prot (14 proteins, 14 organisms):
- Saccharomyces cerevisiae (strain ATCC 204508 / S288c) (Baker's yeast): PPM2 (Q08282; experimental; PMID:19287006)
- Aspergillus fumigatus (strain ATCC MYA-4609 / CBS 101355 / FGSC A1100 / Af293) (Neosartorya fumigata): ppm2 (Q4WVD1; by similarity)
- Aspergillus nidulans (strain FGSC A4 / ATCC 38163 / CBS 112.46 / NRRL 194 / M139) (Emericella nidulans): ppm2 (Q5BH52; by similarity)
- Aspergillus oryzae (strain ATCC 42149 / RIB 40) (Yellow koji mold): ppm2 (Q2U6D4; by similarity)
- Candida albicans (strain SC5314 / ATCC MYA-2876) (Yeast): PPM2 (Q5A931; by similarity)
- Candida glabrata (strain ATCC 2001 / BCRC 20586 / JCM 3761 / NBRC 0622 / NRRL Y-65 / CBS 138) (Yeast) (Nakaseomyces glabratus): PPM2 (Q6FXA5; by similarity)
- Eremothecium gossypii (strain ATCC 10895 / CBS 109.51 / FGSC 9923 / NRRL Y-1056) (Yeast) (Ashbya gossypii): PPM2 (Q75AW4; by similarity)
- Gibberella zeae (strain ATCC MYA-4620 / CBS 123657 / FGSC 9075 / NRRL 31084 / PH-1) (Wheat head blight fungus) (Fusarium graminearum): PPM2 (Q4IER0; by similarity)
- Homo sapiens (Human): LCMT2 (O60294; by similarity)
- Mus musculus (Mouse): Lcmt2 (Q8BYR1; by similarity)
- Neurospora crassa (strain ATCC 24698 / 74-OR23-1A / CBS 708.71 / DSM 1257 / FGSC 987): lcm-2 (Q9P3K9; by similarity)
- Rattus norvegicus (Rat): Lcmt2 (Q5XIA3; by similarity)
- Schizosaccharomyces pombe (strain 972 / ATCC 24843) (Fission yeast): ppm2 (O60157; by similarity)
- Yarrowia lipolytica (strain CLIB 122 / E 150) (Yeast) (Candida lipolytica): PPM2 (Q6C3P4; by similarity)

Literature: PMID:19287006, PMID:20972222, PMID:16642040

Enzyme classification: EC 2.3.1.231, tRNA(Phe) {7-[3-amino-3-(methoxycarbonyl)propyl]wyosine(37)-N}-methoxycarbonyltransferase
Cross-references: MetaCyc RXN-14520; KEGG R10587
Rhea entry RHEA:37119.
